A biosynthetic gene cluster
Organism: Fusarium neocosmosporiellum (NCBI taxon 1325723)
Biosynthetic class: PKS
Locus: SSHR01000379.1, positions 4063-29207. Evidence linking the locus to the compound: Knock-out studies; Gene expression correlated with compound production
Annotation: completeness unknown, quality questionable, entry retired (Missing gene annotations).

References: PMID 31231336, doi:10.3389/fmicb.2019.01247

This cluster makes prephenalenone, red perithecial pigment (MIBiG BGC0002516).

Compounds
- prephenalenone: SMILES CC1(O)CC(=O)C2=C(C=C(O)C3=C2C=C(O)C=C3O)O1; database ids npatlas:NPA033456
- red perithecial pigment